# 11beta-hydroxyprogesterone,NADPH-hemoprotein reductase:oxygen oxidoreductase (21-hydroxylating)
KEGG reaction R03849

[Equation]
11beta-Hydroxyprogesterone + [Reduced NADPH---hemoprotein reductase] + Oxygen <=> Corticosterone + [Oxidized NADPH---hemoprotein reductase] + H2O

[Compounds]
* H2O (C00001, H2O)
* Oxygen (C00007, O2)
* Corticosterone (C02140, C21H30O4)
* [Reduced NADPH---hemoprotein reductase] (C03024)
* [Oxidized NADPH---hemoprotein reductase] (C03161)
* 11beta-Hydroxyprogesterone (C05498, C21H30O3)

[Substrate-product pairs]
* Corticosterone / 11beta-Hydroxyprogesterone (RC00157)

[Pathways]
* Steroid hormone biosynthesis (map00140)
* Metabolic pathways (map01100)

[Enzymes]
* 1.14.99.11 estradiol 6beta-monooxygenase (EC 1.14.14.16)

[Orthologs]
* steroid 21-monooxygenase (CYP21A, K00513): human CYP21A2
